CLF1 (SGD:S000004107)
Organism: Saccharomyces cerevisiae S288C
Type: Gene Ontology causal activity model

Annotated activities:
- CLF1 has DNA replication origin binding [direct assay: PMID 11973290]
- CLF1 has chromatin binding [direct assay: PMID 11973290]
- CLF1 acts in cis assembly of pre-catalytic spliceosome [physical interaction: PMID 10445879]
- CLF1 acts in DNA replication initiation [physical interaction: PMID 11973290]
Other statements:
- CLF1 (located in chromatin) [direct assay: PMID 11973290]
- CLF1 (part of Prp19 complex) [direct assay: PMID 11842115]
- CLF1 (part of U2-type catalytic step 1 spliceosome) [direct assay: PMID 11105756]
- CLF1 (part of U2-type catalytic step 2 spliceosome) [direct assay: PMID 11105756]
- CLF1 (part of U2-type post-mRNA release spliceosomal complex) [direct assay: PMID 11105756]
- CLF1 (part of U2-type prespliceosome) [direct assay: PMID 11105756]